AVPR2 (Homo sapiens): relations recorded in PhosphoSitePlus

AVPR2 has its phosphorylation controlled by PRKACA [PMID 18578504].